CSNK1G2 (casein kinase 1, gamma 2)
Signalling relations curated in SPIKE. Organism: Homo sapiens.

- Member of: CK1 (family); CSNK1 (family)
- Downstream: CSNK1G2 inhibits (-) SMAD3 by phosphorylation [Guo 2008, PMID 18794808]
- Interacts with: CERT1 (IP) [PMID 16189514]; NCK1 (IP) [PMID 16189514]